# 26S proteasome regulatory subunit N2
KEGG ortholog K03032
Symbol: PSMD1, RPN2

Pathways:
Proteasome (map03050)
Alzheimer disease (map05010)
Parkinson disease (map05012)
Amyotrophic lateral sclerosis (map05014)
Huntington disease (map05016)
Spinocerebellar ataxia (map05017)
Prion disease (map05020)
Pathways of neurodegeneration - multiple diseases (map05022)
Epstein-Barr virus infection (map05169)

Functional classification:
KEGG Orthology (KO) > Brite Hierarchies > Protein families: genetic information processing > Proteasome
Proteasome > Eukaryotic proteasome > Regulatory particles > PA700 (19S proteasome) > non-ATPase subunits

Genes in model organisms:
Homo sapiens (human): PSMD1
Mus musculus (house mouse): Psmd1
Drosophila melanogaster (fruit fly): Rpn2
Caenorhabditis elegans (nematode): rpn-2
Saccharomyces cerevisiae (budding yeast): RPN2
Arabidopsis thaliana (thale cress): AT1G04810, AT2G32730
Rattus norvegicus (rat): Psmd1
Danio rerio (zebrafish): psmd1
Schizosaccharomyces pombe (fission yeast): rpn2
Oryza sativa japonica (Japanese rice): 4336931, 4344971

References:
Yokota K et al. CDNA cloning of p112, the largest regulatory subunit of the human 26s proteasome, and functional analysis of its yeast homologue, sen3p. Mol Biol Cell 7:853-70 (1996) PMID:8816993
Glickman MH et al. The regulatory particle of the Saccharomyces cerevisiae proteasome. Mol Cell Biol 18:3149-62 (1998) PMID:9584156
